Slamf9 (MGI:MGI:1923692)
Organism: Mus musculus
Type: Gene Ontology causal activity model

Annotated activities:
- Slamf9 acts causally upstream of or within plasmacytoid dendritic cell chemotaxis [mutant phenotype: PMID 31346085]
- Slamf9 acts causally upstream of or within plasmacytoid dendritic cell cytokine production (occurs in lymph node; input Il6; input PRO:P06804) [mutant phenotype: PMID 31346085]
- Slamf9 acts causally upstream of or within granulocyte macrophage colony-stimulating factor production (occurs in monocyte) [RNAi: PMID 31880316]
- Slamf9 acts causally upstream of or within interleukin-1 beta production (occurs in monocyte) [RNAi: PMID 31880316]
- Slamf9 has no recorded molecular function [no data found: GO_REF:0000015]
- Slamf9 acts causally upstream of or within plasmacytoid dendritic cell cytokine production (occurs in spleen; input PRO:P06804) [mutant phenotype: PMID 31346085]
- Slamf9 acts causally upstream of or within defense response to bacterium (occurs in liver) [mutant phenotype: PMID 31880316]
- Slamf9 acts causally upstream of or within chemokine (C-X-C motif) ligand 9 production (occurs in monocyte) [RNAi: PMID 31880316]
- Slamf9 acts causally upstream of or within plasmacytoid dendritic cell differentiation (occurs in lymph node) [mutant phenotype: PMID 31346085]
- Slamf9 acts causally upstream of or within tumor necrosis factor production (occurs in monocyte) [RNAi: PMID 31880316]
Other statements:
- Slamf9 (located in cell surface (part of dendritic cell)) [sequence orthology: PMID 31880316]
- Slamf9 (located in cell surface (part of lymph node)) [direct assay: PMID 31346085]
- Slamf9 (located in cell surface (part of macrophage)) [sequence orthology: PMID 31880316]
- Slamf9 (located in cell surface (part of monocyte)) [sequence orthology: PMID 31880316]
- Slamf9 (located in cell surface (part of spleen)) [direct assay: PMID 31346085]